SgaR regulon
Aeromonas hydrophila subsp. hydrophila ATCC 7966, RegPrecise 3

Biological process: Ascorbate utilization
Effector: Ascorbate-6-phosphate
Regulator family: LacI
Regulator locus tag: AHA_0174
Regulog: SgaR - Psychromonadaceae/Aeromonadales
Regulator type: Transcription factor
Regulation mode: repressor
Size: 4 genes in 2 operons
Method: comparative genomics reconstruction; positions are relative to the first gene's start codon

Regulated operons:
Operon sgaR
  Sites: GAAAGTTAGCGCTACCAGAT at -180 (score 4.8); CTGTGATAGCGCTATCATTT at -145 (score 6.5)
  sgaR (AHA_0174): Ascorbate utilization transcriptional regulator SgaR, LacI family
Operon sgaA-sgaB-sgaT
  Sites: AAATGATAGCGCTATCACAG at -127 (score 6.5); ATCTGGTAGCGCTAACTTTC at -92 (score 4.8)
  sgaA (AHA_0173): Ascorbate-specific PTS system, EIIA component (EC 2.7.1.-)
  sgaB (AHA_0172): Ascorbate-specific PTS system, EIIB component (EC 2.7.1.69)
  sgaT (AHA_0171): Ascorbate-specific PTS system, EIIC component
